Pathway: tRNA-queuosine biosynthesis
Organism: Anaeromyxobacter dehalogenans (strain 2CP-C)

Class: tRNA modification

Member: S-adenosylmethionine:tRNA ribosyltransferase-isomerase, gene queA (Adeh_2544), UniProt Q2IKY3, EC 2.4.99.17
  7-aminomethyl-7-carbaguanosine(34) in tRNA + S-adenosyl-L-methionine = epoxyqueuosine(34) in tRNA + adenine + L-methionine + 2 H(+) [RHEA:32155]
  Location: Cytoplasm
  Function: Transfers and isomerizes the ribose moiety from AdoMet to the 7-aminomethyl group of 7-deazaguanine (preQ1-tRNA) to give epoxyqueuosine (oQ-tRNA).
  Evidence for the pathway: by sequence model
Member: NADPH-dependent 7-cyano-7-deazaguanine reductase, gene queF (Adeh_4094), UniProt Q2IH01, EC 1.7.1.13
  7-aminomethyl-7-carbaguanine + 2 NADP(+) = 7-cyano-7-carbaguanine + 2 NADPH + 3 H(+) [RHEA:13409]
  Location: Cytoplasm
  Evidence for the pathway: by sequence model
